MNXR122266: acyl-lipid omega-6 desaturase (cytochrome b5)

Reaction: 2 an oxidized b-type cytochrome (MNXM726594) + 1-(9Z,12Z,15Z-octadecatrienoyl)-2-(9Z,12Z-octadecadienoyl)-sn-glycero-3-phosphocholine (MNXM7982) + 2 H2O (WATER) = 2 a reduced b-type cytochrome (MNXM726611) + O2 (MNXM735438) + 1-[(9Z,12Z,15Z)-octadecatrienoyl]-2-[(9Z)-octadecenoyl]-sn-glycero-3-phosphocholine (MNXM9570)
Not balanced or not checked.
Compounds:
- an oxidized b-type cytochrome (MNXM726594; metacycM:Cytochromes-B-Oxidized), C34H30FeN4O4*, charge -1, SMILES [*][Fe-]123N4C5=CC6=[N+]1C(=CC1=C(C=C)C(C)=C(C=C7C(C)=C(CCC(=O)[O-])C(=[N+]72)C=C4C(CCC(=O)[O-])=C5C)N13)C(C)=C6C=C
- 1-(9Z,12Z,15Z-octadecatrienoyl)-2-(9Z,12Z-octadecadienoyl)-sn-glycero-3-phosphocholine (MNXM7982; chebi:89439), C44H78NO8P, charge 0, SMILES CC/C=C\C/C=C\C/C=C\CCCCCCCC(=O)OC[C@H](COP(=O)([O-])OCC[N+](C)(C)C)OC(=O)CCCCCCC/C=C\C/C=C\CCCCC
- H2O (WATER; mnx:WATER), H2O, charge 0, SMILES [H]O[H]
- a reduced b-type cytochrome (MNXM726611; metacycM:Cytochromes-B-Reduced), C34H30FeN4O4*, charge -2, SMILES [*][Fe-2]123N4C5=CC6=[N+]1C(=CC1=C(C=C)C(C)=C(C=C7C(C)=C(CCC(=O)[O-])C(=[N+]72)C=C4C(CCC(=O)[O-])=C5C)N13)C(C)=C6C=C
- O2 (MNXM735438; chebi:15379), O2, charge 0, SMILES O=O
- 1-[(9Z,12Z,15Z)-octadecatrienoyl]-2-[(9Z)-octadecenoyl]-sn-glycero-3-phosphocholine (MNXM9570; chebi:86127), C44H80NO8P, charge 0, SMILES CC/C=C\C/C=C\C/C=C\CCCCCCCC(=O)OC[C@H](COP(=O)([O-])OCC[N+](C)(C)C)OC(=O)CCCCCCC/C=C\CCCCCCCC
EC numbers: 1.14.19.22 (acyl-lipid omega-6 desaturase (cytochrome b5))

The same reaction in each source database:
- MetaCyc RXN-8330: phosphatidylcholine (1-18:3-2-18:1) + dioxygen + 2 a ferrocytochrome b5 + 2 H+ => 1-alpha-linolenoyl-2-linoleoyl-phosphatidylcholine + 2 H2O + 2 a ferricytochrome b5
